Pathway figure: LINC00261: a burgeoning long noncoding RNA related to cancer
Paper: LINC00261: a burgeoning long noncoding RNA related to cancer. Menggang Zhang, et al. Cancer Cell Int. 2021;21:274. PMC8141177, F1
Candidate Homo sapiens genes, from OCR of the figure and alias matching: LINC00261, CTNNB1, APC

Caption: The downregulation of LINC00261 in non-small cell lung cancer accelerates tumor growth. LINC00261 sponges miR-522-3p, resulting in the modulation of SFRP expression. SFRP inhibits the activation of the Wnt signaling pathway, and accelerating apoptosis of NSCLC. The up arrows indicate upregulated and down arrows indicate downregulated
